Glycan: (Gal)5 (GlcNAc)7 (Man)3
KEGG glycan G03780

## Properties
* Mass: 2737.5
* Composition: (Gal)5 (GlcNAc)7 (Man)3

## Cross-references
* CCSD
* GlyTouCan: G26730QM
* JCGGDB: JCGG-STR010449
